Curated chemical-gene interactions, Comparative Toxicogenomics Database
Organism: Homo sapiens

The compound results in decreased activity of protein:
- PNP (PMID 8273599)

Interactions in context:
- [the compound co-treated with Deoxyguanosine] results in increased activity of CASP3 protein (PMID 9297556, 9403342)
- Deoxycytidine inhibits the reaction [[the compound co-treated with Deoxyguanosine] results in increased activity of CASP3 protein] (PMID 9297556, 9403342)

Compound: 9-deaza-9-(3-thienylmethyl)guanine (MeSH C076778)
